MCM4 (Homo sapiens): relations recorded in PhosphoSitePlus

MCM4 has its phosphorylation controlled by CDK2 [PMID 12714602, 16519687, 17924679, 18220336, 18452278, 18669648 and 17 more].
MCM4 has its state changed by CDK2 [PMID 11931757, 12714602, 16519687, 17924679, 18220336, 18452278 and 18 more].